Kanamycin C (cpd01256) in ModelSEED biochemistry

formula C18H39N4O11, charge 3, mass 488.0; SMILES N[C@H]1[C@@H](O[C@H]2[C@H](O)[C@@H](O[C@H]3O[C@H](CO)[C@@H](O)[C@H]([NH3+])[C@H]3O)[C@H]([NH3+])C[C@@H]2[NH3+])O[C@H](CO)[C@@H](O)[C@@H]1O; InChIKey WZDRWYJKESFZMB-FQSMHNGLSA-Q

Synonyms: (1R,2S,3S,4R,6S)-4,6-diazaniumyl-3-[(3-azaniumyl-3-deoxy-alpha-D-glucopyranosyl)oxy]-2-hydroxycyclohexyl 2-azaniumyl-2-deoxy-alpha-D-glucopyranoside; kanamycin C tetracation

KEGG C01823; MetaCyc CPD-4823; ChEBI 72755

Formed in:
- H2O [inside] + ATP [inside] + Kanamycin C [inside] => ADP [inside] + Phosphate [inside] + H+ [inside] + Kanamycin C [outside] (rxn18852, EC 3.6.3.44)
- Paromamine + UDP-kanosamine <=> UDP + H+ + Kanamycin C (rxn23418, EC 2.4.1.-)